Pathway figure: Cold spells and ischaemic sudden cardiac death: effect modification by prior diagnosis of ischaemic heart disease and cardioprotective medication
Paper: Cold spells and ischaemic sudden cardiac death: effect modification by prior diagnosis of ischaemic heart disease and cardioprotective medication. Niilo R. I. Ryti, et al. Sci Rep. 2017;7:41060. PMC5247694, F1
Text mining of the figure suggests these Homo sapiens genes: FGB, FGG, FGA

Caption: Potential effect modification by a cardioprotective medication is marked in each pathway. The pathways are discussed further in the main text, and the selected references have been limited to few examples.
